Organism: Psychromonas ingrahamii (strain DSM 17664 / CCUG 51855 / 37)

Sub-pathway: 1,4-dihydroxy-2-naphthoate from chorismate
Step 2 of 7: 2-succinyl-5-enolpyruvyl-6-hydroxy-3-cyclohexene-1-carboxylate synthase, gene menD (Ping_0352), UniProt A1SRV2, EC 2.2.1.9
  isochorismate + 2-oxoglutarate + H(+) = 5-enolpyruvoyl-6-hydroxy-2-succinyl-cyclohex-3-ene-1-carboxylate + CO2 [RHEA:25593]
  Cofactors: Mg(2+), Mn(2+), thiamine diphosphate
  Evidence for the pathway: by sequence model

Pathway: 1,4-dihydroxy-2-naphthoate biosynthesis (quinol/quinone metabolism) in Psychromonas ingrahamii (strain DSM 17664 / CCUG 51855 / 37).
